Text mining of the figure suggests these Homo sapiens genes: SRY, GATA4, WT1, CITED2, SF1, CBLN4, SOX9, WNT4, FGF9, FGFR2, SOX8, SOX10, AMH, VNN1, DHH, PTCH1, INSL3, NOTCH3, HSD3B2, HES1
Text mining of the figure suggests these Mus musculus genes: Sry, Gata4, Wt1, Cited2, Sf1, Cbln4, Sox9, Wnt4, Fgf9, Fgfr2, Sox8, Sox10, Amh, Pdgfa, Vnn1, Dhh, Ptch1, Insl3, Notch3, Hsd3b2, Hes1

Caption: Known genes and pathways of the different cell types of the developing testis in mouse (modified from Wainwright and Wilhelm ). a Postulated molecular pathways underlying Sertoli cell specification, including the regulation of Sry, induction of Sox9 expression, and the maintenance of Sox9 expression. b Differentiation of peritubular myoid (PM) cells is regulated by signaling from Sertoli cells via desert hedgehog (DHH) and its receptor patched 1 (PTCH1). In addition, Dax1 expression in Sertoli cells is required for PM cell differentiation, but the molecular mechanism still remains to be elucidated. The interaction between Sertoli cells and PM cells results in the secretion of extracellular matrix (ECM) molecules by both cell types, which finally leads to the formation of basement membrane (BM). Both cell types contribute distinct components to the ECM, with PM cells secreting fibronectin, collagens, and proteoglycans. c–f The regulation of Leydig cell development via Sertoli cell and Leydig cell interactions. The morphogen DHH is secreted by Sertoli cells and induces Leydig cell specification through its receptor PTCH1. Signaling via the receptor NOTCH3 and its effector HES1 is crucial for the maintenance of the progenitor population and the restriction of their differentiation to fetal Leydig cells. Platelet-derived growth factor A (PDGFA) signaling via the receptor PDGFRα plays a role in Leydig cell differentiation. In addition, Sertoli cell expressed DAX1/NR0B1 has been implicated in Leydig cell survival. As Leydig cells start to differentiate, they start expressing genes required for steroid synthesis, such as side chain cleavage (Scc). Differentiated Leydig cells synthesize testosterone using the four enzymes P450 side chain cleavage (SCC), 3-β-hydroxysteroid dehydrogenase/Delta-5-4 isomerase type 2 (HSD3B2), cytochrome P450 17-hydroxylase (CYP17), and 17β-hydroxysteroid dehydrogenase 3 (17βHSDIII). The biosynthesis of testosterone leads to the masculinization of the developing embryo. Furthermore, fetal Leydig cells express insulin-like factor 3 (INSL3), which regulates testis decent. Both INSL3 and SCC are regulated by SF1/NR5A1 at the transcriptional level. Gene products from the female pathways known to interact with the male-specific pathway are shown in red. Solid lines in this figure do not indicate if the interactions occur in a direct or indirect manner. Genes/gene products shown in gray are not mentioned in the text, but have been included to provide a more accurate summary of or current knowledge
Paper: Mammalian sex determination—insights from humans and mice. Stefanie Eggers, et al. Chromosome Res. 2012;20(1):215-238. PMC3279640, F2
Pathway figure: Known genes and pathways of the different cell types of the developing testis in mouse (modified from Wainwright and Wilhelm )
